Organism: Homo sapiens
Source: DisGeNet, disease

Members (5):
- IGHG1, IGHG2, IGKC, IL1RN, TARS1

Category: Idiopathic Inflammatory Myopathies